Reaction: GDP-L-fucose + neutral biantennary N-glycan <-> GDP + alpha-1,3-fucosylated neutral biantennary N-glycan (SABIO-RK)
MetaNetX Reaction: MNXR132379

Homo sapiens: Hexosyltransferases (EC 2.4.1). Source: Oligosaccharide specificity of normal human hepatocyte alpha 1-3 fucosyltransferase (PMID 8323955).
  neutral biantennary N-glycan + GDP-L-fucose => GDP + alpha-1,3-fucosylated neutral biantennary N-glycan; tissue hepatocyte; pH 7.5, 37 °C; concentration(neutral biantennary N-glycan) 5e-05 to 0.002 M, Km(neutral biantennary N-glycan) 0.00074 M, concentration(GDP-L-fucose) 2.7e-05 M